4-hydroxy-17beta-estradiol
Type: small molecule
Organism: Homo sapiens
Identifier: CHEBI:62845

Targets:
4-hydroxy-17beta-estradiol (small molecule) up-regulates the quantity of 17beta-estradiol (small molecule) as its precursor. PMID 8790407